Organism: Escherichia coli K-12 MG1655
Location: Cell inner membrane; Multi-pass membrane protein
General function: Involved in transport
Specific function: Permease that is involved in the transport across the cytoplasmic membrane of the aromatic amino acids (phenylalanine, tyrosine, and tryptophan)

Metabolites:
D-Phenylalanine; Hydrogen ion; L-Histidine; L-Phenylalanine; L-Tryptophan; L-Tyrosine

Gene Ontology:
Component: cell part; integral to membrane; intrinsic to membrane; membrane; membrane part
Function: active transmembrane transporter activity; amine transmembrane transporter activity; amino acid transmembrane transporter activity; transmembrane transporter activity; transporter activity
Process: amine transport; amino acid transport; establishment of localization; transmembrane transport; transport

References:
PMID 9278503, PMID 9150230, PMID 15919996, PMID 8202364, PMID 16738553, PMID 2408019

Protein: Aromatic amino acid transport protein AroP (aroP, b0112, UniProt P15993); also called General aromatic amino acid permease